DDX3Y: innate immunity interactions
Curated in InnateDB. Organism: Homo sapiens.

DDX3Y interacts with SMAD2 (physical association). tandem affinity purification, keratinocyte, keratinocyte cell line, PMID 18729074; affinity chromatography technology, PMID 18729074